1,2,4-Trichlorobenzene + Hydrochloric acid <=> 1,3,4,6-Tetrachloro-1,4-cyclohexadiene
KEGG reaction R05483

[Equation]
1,2,4-Trichlorobenzene + Hydrochloric acid <=> 1,3,4,6-Tetrachloro-1,4-cyclohexadiene

[Compounds]
Hydrochloric acid (C01327, HCl)
1,2,4-Trichlorobenzene (C06594, C6H3Cl3)
1,3,4,6-Tetrachloro-1,4-cyclohexadiene (C06597, C6H4Cl4)

[Substrate-product pairs]
1,2,4-Trichlorobenzene / 1,3,4,6-Tetrachloro-1,4-cyclohexadiene (RC02002)

[Pathways]
Chlorocyclohexane and chlorobenzene degradation (map00361)
Metabolic pathways (map01100)
Microbial metabolism in diverse environments (map01120)

[Comment]
spontaneous

[Cross-references]
RHEA: 56619
